CtpL (ctpL, PA4844)

Organism: Pseudomonas aeruginosa PAO1
Location: Outer Membrane
General function: positive chemotaxis, signal transduction, chemotaxis, detection of phosphate ion
Specific function: signal transducer activity